ADGRL2 (latrophilin 2)
Signalling relations curated in SPIKE. Organism: Homo sapiens.

- Member of: Adhesion GPCRs (family)
- Interacts with: SHANK1 (Y2H) [PMID 10964907]